A KEGG ortholog group

This ortholog is mitochondrial inner membrane protease subunit SOM1.
KEGG ortholog K17802
Symbol: SOM1

[Genes in model organisms]
* Saccharomyces cerevisiae (budding yeast): SOM1
